ajoene
Mus musculus, Comparative Toxicogenomics Database, MeSH C048980

Interactions in context:
- ajoene inhibits the reaction [Scopolamine results in increased activity of ACHE protein] (PMID 15301936)
